infection-induced lipid metabolism enabled by ldlra (D.rerio)
Organism: Danio rerio
Type: Gene Ontology causal activity model
Gene products: ldlra

Activities:
1. activity of ldlra [PMID 30219383]
   is causally upstream of or within regulation of lipid metabolic process [PMID 30219383]